phosphatidylcholine biosynthesis IV

Organism: Arabidopsis thaliana
Source: AraCyc PMN 17

Identifier: PWY4FS-4
Pathway class: Phosphatidylcholine Biosynthesis
Part of: superpathway of phosphatidylcholine biosynthesis; superpathway of phospholipid biosynthesis II (plants)
References: PMID 7998981, 16666464, 16666397

Summary:
Supporting evidence for this pathway in Arabidopsis thaliana col: This pathway is on the list of Ubiquitous Plant Pathways (UPP) that was generated for the COMET project, which includes pathways that are thought to be present in all or most land plants. All UPP pathways are automatically imported into databases regardless of Pathologic predictions. Summary from MetaCyc: General Background A phosphatidylcholine is a phosphoglyceride composed of a glycerol backbone esterified to phosphocholine and two fatty acids. Phosphatidylcholine is a major component of eukaryotic cell membranes, in which it accounts for 40-60% of total phospholipids. It is also found in an estimated 10–15% of bacterial taxa, and especially in bacterial symbionts and pathogens of eukaryotes. Phosphatidylcholine is often referred to by the name lecithin, obtained from ancient Greek for egg yolk (lekithos), from which it was originally isolated. There are two variations of the molecular structure, since either an end carbon or a middle carbon of the glycerol can be attached to the phosphocholine. The phosphatidylcholine biosynthetic pathways vary among different organisms, and many variants have been described (see Phosphatidylcholine Biosynthesis). At least four alternative routes have been reported from plants, and additional routes were reported from animals, yeast and bacteria. About This Pathway At least four alternative routes have been reported in plants. The pathway depicted here depends on two N-methylations with phospho-base phosphoethanolamine and phospho-N-methylethanolamine, followed by a downstream N-methylation on phosphatidyl-base phosphatidyl-N-imethylethanolamine. Radio tracer experiments with crude cell extracts suggested such a pathway in carrot [PMID 16666464] and in olive [PMID 7998981].

Reactions in order:
1. S-adenosyl-L-methionine + O-phosphoethanolamine => H+ + S-adenosyl-L-homocysteine + N-methylethanolamine phosphate (EC 2.1.1.103; 2.1.1.103-RXN)
   enzyme: phosphoethanolamine N-methyltransferase, encoded by AT5G14430, AT1G48600, AT3G18000, AT1G04430, AT5G06050, AT1G73600, AT5G04060
2. S-adenosyl-L-methionine + N-methylethanolamine phosphate => H+ + N-dimethylethanolamine phosphate + S-adenosyl-L-homocysteine (EC 2.1.1.103; RXN-5642)
   enzyme: phosphoethanolamine N-methyltransferase, encoded by AT3G18000
3. H+ + N-dimethylethanolamine phosphate + CTP => CDP-N-dimethylethanolamine + pyrophosphate (EC 2.7.7; RXN4FS-3)
   no enzyme is linked to this step in the database
4. CDP-N-dimethylethanolamine + a 1,2-diacyl-sn-glycerol => a phosphatidyl-N-dimethylethanolamine + CMP + H+ (EC 2.7.8; RXN4FS-4)
   no enzyme is linked to this step in the database
5. S-adenosyl-L-methionine + a phosphatidyl-N-dimethylethanolamine => a phosphatidylcholine + S-adenosyl-L-homocysteine + H+ (EC 2.1.1.71; RXN4FS-2)
   enzyme: phosphatidyl-N-dimethylethanolamine N-methyltransferase, encoded by PLMT (AT1G80860)

Genes (8): AT5G14430, PMEAMT, XPL1, AT1G04430, AT5G06050, AT1G73600, AT5G04060, PLMT
